Increase, Oxidative Stress leads to Increase, TDP-43 aggregation
Key event relationship 3857, AOP-Wiki
Upstream event: Increase, Oxidative Stress
Downstream event: Increase, TDP-43 aggregation

Part of:
- Increase in reactive oxygen species (ROS) leading to human amyotrophic lateral sclerosis (ALS) (AOP 636)